MNXR157352: Fatty Acid Beta Oxidation (C16:2->C16:2Oh), Mitochondrial

Reaction: FADH2 + 2 H(+) + 3-Hydroxy Trans7,10-Hexadecadienoyl Coenzyme A = FAD + (7E,10E)-hexadecadienoyl-CoA(4-) + H2O
Mass and charge balanced.

The same reaction in each source database:
- BiGG FAOXC162C162OHm (Fatty Acid Beta Oxidation (C16:2->C16:2Oh), Mitochondrial): Flavin adenine dinucleotide reduced + 3-Hydroxy Trans7,10-Hexadecadienoyl Coenzyme A = Flavin adenine dinucleotide oxidized + H2O H2O + Trans7,10-Hexadecadienoyl Coenzyme A
